SRP72: pathway-derived functional interactions
Reactome functional interaction network. Organism: Homo sapiens.

- SRP72 is functionally linked, without direction, to [same complex, shared input] FAU, RPL10, RPL10A, RPL11, RPL12, RPL13, RPL13A, RPL14, RPL15, RPL17, RPL18, RPL18A, RPL19, RPL21, RPL22, RPL23, RPL23A, RPL24, RPL26, RPL27, RPL27A, RPL28, RPL29, RPL3, RPL30, RPL31, RPL32, RPL34, RPL35, RPL35A, RPL36, RPL36A, RPL37, RPL37A, RPL38, RPL39, RPL4, RPL41, RPL5, RPL6, RPL7, RPL7A, RPL8, RPL9, RPLP0, RPLP1, RPLP2, RPS10, RPS11, RPS12, RPS13, RPS14, RPS15, RPS15A, RPS16, RPS17, RPS18, RPS19, RPS2, RPS20, RPS21, RPS23, RPS24, RPS25, RPS26, RPS27, RPS27A, RPS28, RPS29, RPS3, RPS3A, RPS4X, RPS4Y1, RPS5, RPS6, RPS7, RPS8, RPS9, RPSA, SRPRA, SRPRB, UBA52.
- SRP72 is functionally linked, without direction, to [same complex] SRP14, SRP19, SRP54, SRP68, SRP9.
- SRP72 is functionally linked, without direction, to [shared input] DDOST, RPN1, RPN2, SEC61B, SEC61G, SSR1, SSR2, SSR3, SSR4, TRAM1.